A biochemical reaction

Equation:
6-Deoxotyphasterol + 3 Oxygen + 3 [Reduced NADPH---hemoprotein reductase] <=> 7-Oxatyphasterol + 4 H2O + 3 [Oxidized NADPH---hemoprotein reductase]

Compounds:
H2O (C00001, H2O)
Oxygen (C00007, O2)
[Reduced NADPH---hemoprotein reductase] (C03024)
[Oxidized NADPH---hemoprotein reductase] (C03161)
6-Deoxotyphasterol (C15801, C28H50O3)
7-Oxatyphasterol (C17735, C28H48O5)

Substrate-product pairs:
6-Deoxotyphasterol / 7-Oxatyphasterol (RC03235)

The reaction described above: 6-deoxotyphasterol,NADPH---hemoprotein reductase:oxygen oxidoreductase (7-oxatyphasterol-forming)
KEGG reaction R10683

Enzymes:
(EC 1.14.-.-)

Orthologs:
brassinosteroid 6-oxygenase / brassinolide synthase (CYP85A2, BR6OX2, K12640): Arabidopsis BR6OX2

Comment:
possibly three-step reaction (similar to R10682, R07450+R07451+R07471)
